Pathway: cytochrome c assembly
Organism: Bacillus subtilis (strain 168)

Class: Protein modification

Member: Thiol-disulfide oxidoreductase ResA, gene resA (BSU23150), UniProt P35160
  Location: Cell membrane; Single-pass type II membrane protein
  Function: Thiol-disulfide oxidoreductase which is required in disulfide reduction during c-type cytochrome synthesis. May accept reducing equivalents from CcdA, leading to breakage of disulfide bonds in apocytochrome c; following this reduction heme can be covalently attached. Does not play a role in sporulation.
